Curated chemical-gene interactions, Comparative Toxicogenomics Database (part 1 of 3)
Organism: Mus musculus

Interactions in context:
- [monoethyl phthalate co-treated with mono-(2-ethylhexyl)phthalate co-treated with monobutyl phthalate co-treated with monoisononylphthalate co-treated with the compound co-treated with mono-benzyl phthalate] affects the expression of ACVR1C mRNA (PMID 39752319)
- [monoethyl phthalate co-treated with mono-(2-ethylhexyl)phthalate co-treated with the compound co-treated with monoisononylphthalate co-treated with mono-benzyl phthalate] affects the expression of AHR mRNA (PMID 31884101)
- [monoethyl phthalate co-treated with mono-(2-ethylhexyl)phthalate co-treated with the compound co-treated with monoisononylphthalate co-treated with mono-benzyl phthalate] affects the expression of AHRR mRNA (PMID 31884101)
- [monoethyl phthalate co-treated with mono-(2-ethylhexyl)phthalate co-treated with the compound co-treated with monoisononylphthalate co-treated with mono-benzyl phthalate] results in increased expression of AIFM1 mRNA (PMID 31884101)
- [monoethyl phthalate co-treated with mono-(2-ethylhexyl)phthalate co-treated with monobutyl phthalate co-treated with monoisononylphthalate co-treated with the compound co-treated with mono-benzyl phthalate] affects the expression of ALDH1B1 mRNA (PMID 39752319)
- [monoethyl phthalate co-treated with mono-(2-ethylhexyl)phthalate co-treated with monobutyl phthalate co-treated with monoisononylphthalate co-treated with the compound co-treated with mono-benzyl phthalate] affects the expression of ANGPTL4 mRNA (PMID 39752319)
- [monoethyl phthalate co-treated with mono-(2-ethylhexyl)phthalate co-treated with monobutyl phthalate co-treated with monoisononylphthalate co-treated with the compound co-treated with mono-benzyl phthalate] affects the expression of ANLN mRNA (PMID 39752319)
- [monoethyl phthalate co-treated with mono-(2-ethylhexyl)phthalate co-treated with monobutyl phthalate co-treated with monoisononylphthalate co-treated with the compound co-treated with mono-benzyl phthalate] affects the expression of ANXA3 mRNA (PMID 39752319)
- [monoethyl phthalate co-treated with mono-(2-ethylhexyl)phthalate co-treated with the compound co-treated with monoisononylphthalate co-treated with mono-benzyl phthalate] results in decreased expression of AR mRNA (PMID 31884101)
- [monoethyl phthalate co-treated with mono-(2-ethylhexyl)phthalate co-treated with monobutyl phthalate co-treated with monoisononylphthalate co-treated with the compound co-treated with mono-benzyl phthalate] affects the expression of ARHGAP11A mRNA (PMID 39752319)
- [monoethyl phthalate co-treated with mono-(2-ethylhexyl)phthalate co-treated with the compound co-treated with monoisononylphthalate co-treated with mono-benzyl phthalate] affects the expression of ARNT mRNA (PMID 31884101)
- [monoethyl phthalate co-treated with mono-(2-ethylhexyl)phthalate co-treated with monobutyl phthalate co-treated with monoisononylphthalate co-treated with the compound co-treated with mono-benzyl phthalate] affects the expression of ASF1B mRNA (PMID 39752319)
- [monoethyl phthalate co-treated with mono-(2-ethylhexyl)phthalate co-treated with monobutyl phthalate co-treated with monoisononylphthalate co-treated with the compound co-treated with mono-benzyl phthalate] affects the expression of ASPM mRNA (PMID 39752319)
- [monoethyl phthalate co-treated with mono-(2-ethylhexyl)phthalate co-treated with monobutyl phthalate co-treated with monoisononylphthalate co-treated with the compound co-treated with mono-benzyl phthalate] affects the expression of ATF3 mRNA (PMID 39752319)
- [monoethyl phthalate co-treated with mono-(2-ethylhexyl)phthalate co-treated with monobutyl phthalate co-treated with monoisononylphthalate co-treated with the compound co-treated with mono-benzyl phthalate] affects the expression of AURKA mRNA (PMID 39752319)
- [monoethyl phthalate co-treated with mono-(2-ethylhexyl)phthalate co-treated with monobutyl phthalate co-treated with monoisononylphthalate co-treated with the compound co-treated with mono-benzyl phthalate] affects the expression of BASP1 mRNA (PMID 39752319)
- [monoethyl phthalate co-treated with mono-(2-ethylhexyl)phthalate co-treated with the compound co-treated with monoisononylphthalate co-treated with mono-benzyl phthalate] results in increased expression of BAX mRNA (PMID 31884101)
- [monoethyl phthalate co-treated with mono-(2-ethylhexyl)phthalate co-treated with the compound co-treated with monoisononylphthalate co-treated with mono-benzyl phthalate] affects the expression of BCL2 mRNA (PMID 31884101)
- [monoethyl phthalate co-treated with mono-(2-ethylhexyl)phthalate co-treated with monobutyl phthalate co-treated with monoisononylphthalate co-treated with the compound co-treated with mono-benzyl phthalate] results in increased expression of BCL2L10 mRNA (PMID 33511402)
- [monoethyl phthalate co-treated with mono-(2-ethylhexyl)phthalate co-treated with the compound co-treated with monoisononylphthalate co-treated with mono-benzyl phthalate] results in decreased expression of BCL2L10 mRNA (PMID 31884101)
- [monoethyl phthalate co-treated with mono-(2-ethylhexyl)phthalate co-treated with monobutyl phthalate co-treated with monoisononylphthalate co-treated with the compound co-treated with mono-benzyl phthalate] affects the expression of BEAN1 mRNA (PMID 39752319)
- [monoethyl phthalate co-treated with mono-(2-ethylhexyl)phthalate co-treated with monobutyl phthalate co-treated with monoisononylphthalate co-treated with the compound co-treated with mono-benzyl phthalate] affects the expression of BEX4 mRNA (PMID 39752319)
- [monoethyl phthalate co-treated with mono-(2-ethylhexyl)phthalate co-treated with monobutyl phthalate co-treated with monoisononylphthalate co-treated with the compound co-treated with mono-benzyl phthalate] affects the expression of BICC1 mRNA (PMID 39752319)
- [monoethyl phthalate co-treated with mono-(2-ethylhexyl)phthalate co-treated with the compound co-treated with monoisononylphthalate co-treated with mono-benzyl phthalate] results in increased expression of BID mRNA (PMID 31884101)
- [monoethyl phthalate co-treated with mono-(2-ethylhexyl)phthalate co-treated with monobutyl phthalate co-treated with monoisononylphthalate co-treated with the compound co-treated with mono-benzyl phthalate] affects the expression of BLM mRNA (PMID 39752319)
- [monoethyl phthalate co-treated with mono-(2-ethylhexyl)phthalate co-treated with the compound co-treated with monoisononylphthalate co-treated with mono-benzyl phthalate] results in decreased expression of BOK mRNA (PMID 31884101)
- [monoethyl phthalate co-treated with mono-(2-ethylhexyl)phthalate co-treated with monobutyl phthalate co-treated with monoisononylphthalate co-treated with the compound co-treated with mono-benzyl phthalate] affects the expression of BUB3 mRNA (PMID 39752319)
- [monoethyl phthalate co-treated with mono-(2-ethylhexyl)phthalate co-treated with monobutyl phthalate co-treated with monoisononylphthalate co-treated with the compound co-treated with mono-benzyl phthalate] affects the expression of CALR mRNA (PMID 39752319)
- [monoethyl phthalate co-treated with mono-(2-ethylhexyl)phthalate co-treated with the compound co-treated with monoisononylphthalate co-treated with mono-benzyl phthalate] results in decreased expression of CASP3 mRNA (PMID 31884101)
- [monoethyl phthalate co-treated with mono-(2-ethylhexyl)phthalate co-treated with the compound co-treated with monoisononylphthalate co-treated with mono-benzyl phthalate] results in decreased expression of CASP8 mRNA (PMID 31884101)
- [monoethyl phthalate co-treated with mono-(2-ethylhexyl)phthalate co-treated with the compound co-treated with monoisononylphthalate co-treated with mono-benzyl phthalate] results in increased expression of CAT mRNA (PMID 31884101)
- [monoethyl phthalate co-treated with mono-(2-ethylhexyl)phthalate co-treated with monobutyl phthalate co-treated with monoisononylphthalate co-treated with the compound co-treated with mono-benzyl phthalate] affects the expression of CCBE1 mRNA (PMID 39752319)
- [monoethyl phthalate co-treated with mono-(2-ethylhexyl)phthalate co-treated with monobutyl phthalate co-treated with monoisononylphthalate co-treated with the compound co-treated with mono-benzyl phthalate] affects the expression of CCK mRNA (PMID 39752319)
- [monoethyl phthalate co-treated with mono-(2-ethylhexyl)phthalate co-treated with monobutyl phthalate co-treated with monoisononylphthalate co-treated with the compound co-treated with mono-benzyl phthalate] affects the expression of CCL5 mRNA (PMID 39752319)
- [monoethyl phthalate co-treated with mono-(2-ethylhexyl)phthalate co-treated with the compound co-treated with monoisononylphthalate co-treated with mono-benzyl phthalate] results in decreased expression of CCNA2 mRNA (PMID 31884101)
- [monoethyl phthalate co-treated with mono-(2-ethylhexyl)phthalate co-treated with monobutyl phthalate co-treated with monoisononylphthalate co-treated with the compound co-treated with mono-benzyl phthalate] affects the expression of CCNB1 mRNA (PMID 39752319)
- [monoethyl phthalate co-treated with mono-(2-ethylhexyl)phthalate co-treated with the compound co-treated with monoisononylphthalate co-treated with mono-benzyl phthalate] results in decreased expression of CCNB1 mRNA (PMID 31884101)
- [monoethyl phthalate co-treated with mono-(2-ethylhexyl)phthalate co-treated with the compound co-treated with monoisononylphthalate co-treated with mono-benzyl phthalate] results in decreased expression of CCNB2 mRNA (PMID 31884101)
- [monoethyl phthalate co-treated with mono-(2-ethylhexyl)phthalate co-treated with the compound co-treated with monoisononylphthalate co-treated with mono-benzyl phthalate] results in decreased expression of CCND3 mRNA (PMID 31884101)
- [monoethyl phthalate co-treated with mono-(2-ethylhexyl)phthalate co-treated with the compound co-treated with monoisononylphthalate co-treated with mono-benzyl phthalate] results in decreased expression of CCNE1 mRNA (PMID 31884101)
- [monoethyl phthalate co-treated with mono-(2-ethylhexyl)phthalate co-treated with monobutyl phthalate co-treated with monoisononylphthalate co-treated with the compound co-treated with mono-benzyl phthalate] affects the expression of CCNF mRNA (PMID 39752319)
- [monoethyl phthalate co-treated with mono-(2-ethylhexyl)phthalate co-treated with monobutyl phthalate co-treated with monoisononylphthalate co-treated with the compound co-treated with mono-benzyl phthalate] affects the expression of CD24A mRNA (PMID 39752319)
- [the compound co-treated with GW 6471] results in decreased expression of CD36 mRNA (PMID 35421560)
- [monoethyl phthalate co-treated with mono-(2-ethylhexyl)phthalate co-treated with monobutyl phthalate co-treated with monoisononylphthalate co-treated with the compound co-treated with mono-benzyl phthalate] affects the expression of CD47 mRNA (PMID 39752319)
- [monoethyl phthalate co-treated with mono-(2-ethylhexyl)phthalate co-treated with monobutyl phthalate co-treated with monoisononylphthalate co-treated with the compound co-treated with mono-benzyl phthalate] affects the expression of CDCA8 mRNA (PMID 39752319)
- [monoethyl phthalate co-treated with mono-(2-ethylhexyl)phthalate co-treated with monobutyl phthalate co-treated with monoisononylphthalate co-treated with the compound co-treated with mono-benzyl phthalate] affects the expression of CDK1 mRNA (PMID 39752319)
- [monoethyl phthalate co-treated with mono-(2-ethylhexyl)phthalate co-treated with the compound co-treated with monoisononylphthalate co-treated with mono-benzyl phthalate] results in decreased expression of CDK2 mRNA (PMID 31884101)
- [monoethyl phthalate co-treated with mono-(2-ethylhexyl)phthalate co-treated with the compound co-treated with monoisononylphthalate co-treated with mono-benzyl phthalate] results in decreased expression of CDK4 mRNA (PMID 31884101)
- [monoethyl phthalate co-treated with mono-(2-ethylhexyl)phthalate co-treated with the compound co-treated with monoisononylphthalate co-treated with mono-benzyl phthalate] results in increased expression of CDKN1A mRNA (PMID 31884101)
- [monoethyl phthalate co-treated with mono-(2-ethylhexyl)phthalate co-treated with the compound co-treated with monoisononylphthalate co-treated with mono-benzyl phthalate] results in decreased expression of CDKN1B mRNA (PMID 31884101)
- [monoethyl phthalate co-treated with mono-(2-ethylhexyl)phthalate co-treated with the compound co-treated with monoisononylphthalate co-treated with mono-benzyl phthalate] results in decreased expression of CDKN1C mRNA (PMID 31884101)
- [monoethyl phthalate co-treated with mono-(2-ethylhexyl)phthalate co-treated with the compound co-treated with monoisononylphthalate co-treated with mono-benzyl phthalate] results in increased expression of CDKN2A mRNA (PMID 31884101)
- [monoethyl phthalate co-treated with mono-(2-ethylhexyl)phthalate co-treated with monobutyl phthalate co-treated with monoisononylphthalate co-treated with the compound co-treated with mono-benzyl phthalate] results in increased expression of CDKN2B mRNA (PMID 33511402)
- [monoethyl phthalate co-treated with mono-(2-ethylhexyl)phthalate co-treated with the compound co-treated with monoisononylphthalate co-treated with mono-benzyl phthalate] results in increased expression of CDKN2B mRNA (PMID 31884101)
- [monoethyl phthalate co-treated with mono-(2-ethylhexyl)phthalate co-treated with the compound co-treated with monoisononylphthalate co-treated with mono-benzyl phthalate] results in decreased expression of CDKN2C mRNA (PMID 31884101)
- [monoethyl phthalate co-treated with mono-(2-ethylhexyl)phthalate co-treated with the compound co-treated with monoisononylphthalate co-treated with mono-benzyl phthalate] affects the expression of CDKN2D mRNA (PMID 31884101)
- [monoethyl phthalate co-treated with mono-(2-ethylhexyl)phthalate co-treated with monobutyl phthalate co-treated with monoisononylphthalate co-treated with the compound co-treated with mono-benzyl phthalate] affects the expression of CENPA mRNA (PMID 39752319)
- [monoethyl phthalate co-treated with mono-(2-ethylhexyl)phthalate co-treated with monobutyl phthalate co-treated with monoisononylphthalate co-treated with the compound co-treated with mono-benzyl phthalate] affects the expression of CENPE mRNA (PMID 39752319)
- [monoethyl phthalate co-treated with mono-(2-ethylhexyl)phthalate co-treated with monobutyl phthalate co-treated with monoisononylphthalate co-treated with the compound co-treated with mono-benzyl phthalate] affects the expression of CENPN mRNA (PMID 39752319)
- [monoethyl phthalate co-treated with mono-(2-ethylhexyl)phthalate co-treated with monobutyl phthalate co-treated with monoisononylphthalate co-treated with the compound co-treated with mono-benzyl phthalate] affects the expression of CENPS mRNA (PMID 39752319)
- [monoethyl phthalate co-treated with mono-(2-ethylhexyl)phthalate co-treated with monobutyl phthalate co-treated with monoisononylphthalate co-treated with the compound co-treated with mono-benzyl phthalate] affects the expression of CERS5 mRNA (PMID 39752319)
- [monoethyl phthalate co-treated with mono-(2-ethylhexyl)phthalate co-treated with monobutyl phthalate co-treated with monoisononylphthalate co-treated with the compound co-treated with mono-benzyl phthalate] affects the expression of CFAP144 mRNA (PMID 39752319)
- [monoethyl phthalate co-treated with mono-(2-ethylhexyl)phthalate co-treated with monobutyl phthalate co-treated with monoisononylphthalate co-treated with the compound co-treated with mono-benzyl phthalate] affects the expression of CHAF1A mRNA (PMID 39752319)
- [monoethyl phthalate co-treated with mono-(2-ethylhexyl)phthalate co-treated with monobutyl phthalate co-treated with monoisononylphthalate co-treated with the compound co-treated with mono-benzyl phthalate] affects the expression of CHP2 mRNA (PMID 39752319)
- [monoethyl phthalate co-treated with mono-(2-ethylhexyl)phthalate co-treated with monobutyl phthalate co-treated with monoisononylphthalate co-treated with the compound co-treated with mono-benzyl phthalate] affects the expression of CHST15 mRNA (PMID 39752319)
- [monoethyl phthalate co-treated with mono-(2-ethylhexyl)phthalate co-treated with monobutyl phthalate co-treated with monoisononylphthalate co-treated with the compound co-treated with mono-benzyl phthalate] affects the expression of CHTF18 mRNA (PMID 39752319)
- [monoethyl phthalate co-treated with mono-(2-ethylhexyl)phthalate co-treated with monobutyl phthalate co-treated with monoisononylphthalate co-treated with the compound co-treated with mono-benzyl phthalate] affects the expression of CKS1B mRNA (PMID 39752319)
- [monoethyl phthalate co-treated with mono-(2-ethylhexyl)phthalate co-treated with monobutyl phthalate co-treated with monoisononylphthalate co-treated with the compound co-treated with mono-benzyl phthalate] affects the expression of CKS2 mRNA (PMID 39752319)
- [monoethyl phthalate co-treated with mono-(2-ethylhexyl)phthalate co-treated with monobutyl phthalate co-treated with monoisononylphthalate co-treated with the compound co-treated with mono-benzyl phthalate] affects the expression of CPQ mRNA (PMID 39752319)
- [monoethyl phthalate co-treated with mono-(2-ethylhexyl)phthalate co-treated with monobutyl phthalate co-treated with monoisononylphthalate co-treated with the compound co-treated with mono-benzyl phthalate] affects the expression of CPXM2 mRNA (PMID 39752319)
- [monoethyl phthalate co-treated with mono-(2-ethylhexyl)phthalate co-treated with monobutyl phthalate co-treated with monoisononylphthalate co-treated with the compound co-treated with mono-benzyl phthalate] affects the expression of CREB3L3 mRNA (PMID 39752319)
- [monoethyl phthalate co-treated with mono-(2-ethylhexyl)phthalate co-treated with monobutyl phthalate co-treated with monoisononylphthalate co-treated with the compound co-treated with mono-benzyl phthalate] affects the expression of CRIM1 mRNA (PMID 39752319)
- [monoethyl phthalate co-treated with mono-(2-ethylhexyl)phthalate co-treated with monobutyl phthalate co-treated with monoisononylphthalate co-treated with the compound co-treated with mono-benzyl phthalate] affects the expression of CRYBA4 mRNA (PMID 39752319)
- [monoethyl phthalate co-treated with mono-(2-ethylhexyl)phthalate co-treated with monobutyl phthalate co-treated with monoisononylphthalate co-treated with the compound co-treated with mono-benzyl phthalate] affects the expression of CTSC mRNA (PMID 39752319)
- [monoethyl phthalate co-treated with mono-(2-ethylhexyl)phthalate co-treated with monobutyl phthalate co-treated with monoisononylphthalate co-treated with the compound co-treated with mono-benzyl phthalate] affects the expression of CTSF mRNA (PMID 39752319)
- [monoethyl phthalate co-treated with mono-(2-ethylhexyl)phthalate co-treated with monobutyl phthalate co-treated with monoisononylphthalate co-treated with the compound co-treated with mono-benzyl phthalate] affects the expression of CXCL12 mRNA (PMID 39752319)
- [monoethyl phthalate co-treated with mono-(2-ethylhexyl)phthalate co-treated with monobutyl phthalate co-treated with monoisononylphthalate co-treated with the compound co-treated with mono-benzyl phthalate] affects the expression of CYFIP2 mRNA (PMID 39752319)
- [monoethyl phthalate co-treated with mono-(2-ethylhexyl)phthalate co-treated with the compound co-treated with monoisononylphthalate co-treated with mono-benzyl phthalate] results in decreased expression of CYP11A1 mRNA (PMID 31884101)
- [monoethyl phthalate co-treated with mono-(2-ethylhexyl)phthalate co-treated with the compound co-treated with monoisononylphthalate co-treated with mono-benzyl phthalate] results in decreased expression of CYP17A1 mRNA (PMID 31884101)
- [monoethyl phthalate co-treated with mono-(2-ethylhexyl)phthalate co-treated with the compound co-treated with monoisononylphthalate co-treated with mono-benzyl phthalate] results in decreased expression of CYP19A1 mRNA (PMID 31884101)
- [monoethyl phthalate co-treated with mono-(2-ethylhexyl)phthalate co-treated with the compound co-treated with monoisononylphthalate co-treated with mono-benzyl phthalate] results in increased expression of CYP1A1 mRNA (PMID 31884101)
- [monoethyl phthalate co-treated with mono-(2-ethylhexyl)phthalate co-treated with the compound co-treated with monoisononylphthalate co-treated with mono-benzyl phthalate] results in decreased expression of CYP1B1 mRNA (PMID 31884101)
- [monoethyl phthalate co-treated with mono-(2-ethylhexyl)phthalate co-treated with monobutyl phthalate co-treated with monoisononylphthalate co-treated with the compound co-treated with mono-benzyl phthalate] affects the expression of CYP26B1 mRNA (PMID 39752319)
- [monoethyl phthalate co-treated with mono-(2-ethylhexyl)phthalate co-treated with monobutyl phthalate co-treated with monoisononylphthalate co-treated with the compound co-treated with mono-benzyl phthalate] affects the expression of DBF4 mRNA (PMID 39752319)
- [monoethyl phthalate co-treated with mono-(2-ethylhexyl)phthalate co-treated with monobutyl phthalate co-treated with monoisononylphthalate co-treated with the compound co-treated with mono-benzyl phthalate] affects the expression of DBI mRNA (PMID 39752319)
- [monoethyl phthalate co-treated with mono-(2-ethylhexyl)phthalate co-treated with monobutyl phthalate co-treated with monoisononylphthalate co-treated with the compound co-treated with mono-benzyl phthalate] affects the expression of DBP mRNA (PMID 39752319)
- [monoethyl phthalate co-treated with mono-(2-ethylhexyl)phthalate co-treated with monobutyl phthalate co-treated with monoisononylphthalate co-treated with the compound co-treated with mono-benzyl phthalate] affects the expression of DCC mRNA (PMID 39752319)
- [monoethyl phthalate co-treated with mono-(2-ethylhexyl)phthalate co-treated with monobutyl phthalate co-treated with monoisononylphthalate co-treated with the compound co-treated with mono-benzyl phthalate] affects the expression of DDAH1 mRNA (PMID 39752319)
- [monoethyl phthalate co-treated with mono-(2-ethylhexyl)phthalate co-treated with monobutyl phthalate co-treated with monoisononylphthalate co-treated with the compound co-treated with mono-benzyl phthalate] affects the expression of DDX39A mRNA (PMID 39752319)
- [monoethyl phthalate co-treated with mono-(2-ethylhexyl)phthalate co-treated with monobutyl phthalate co-treated with monoisononylphthalate co-treated with the compound co-treated with mono-benzyl phthalate] affects the expression of DLGAP5 mRNA (PMID 39752319)
- [monoethyl phthalate co-treated with mono-(2-ethylhexyl)phthalate co-treated with monobutyl phthalate co-treated with monoisononylphthalate co-treated with the compound co-treated with mono-benzyl phthalate] affects the expression of DNAJB13 mRNA (PMID 39752319)
- [monoethyl phthalate co-treated with mono-(2-ethylhexyl)phthalate co-treated with monobutyl phthalate co-treated with monoisononylphthalate co-treated with the compound co-treated with mono-benzyl phthalate] affects the expression of DOCK5 mRNA (PMID 39752319)
- [monoethyl phthalate co-treated with mono-(2-ethylhexyl)phthalate co-treated with monobutyl phthalate co-treated with monoisononylphthalate co-treated with the compound co-treated with mono-benzyl phthalate] affects the expression of DQX1 mRNA (PMID 39752319)
- [monoethyl phthalate co-treated with mono-(2-ethylhexyl)phthalate co-treated with monobutyl phthalate co-treated with monoisononylphthalate co-treated with the compound co-treated with mono-benzyl phthalate] affects the expression of DSTN mRNA (PMID 39752319)
- [monoethyl phthalate co-treated with mono-(2-ethylhexyl)phthalate co-treated with monobutyl phthalate co-treated with monoisononylphthalate co-treated with the compound co-treated with mono-benzyl phthalate] affects the expression of EEF1B2 mRNA (PMID 39752319)
- [monoethyl phthalate co-treated with mono-(2-ethylhexyl)phthalate co-treated with monobutyl phthalate co-treated with monoisononylphthalate co-treated with the compound co-treated with mono-benzyl phthalate] affects the expression of EGR3 mRNA (PMID 39752319)
- [monoethyl phthalate co-treated with mono-(2-ethylhexyl)phthalate co-treated with monobutyl phthalate co-treated with monoisononylphthalate co-treated with the compound co-treated with mono-benzyl phthalate] affects the expression of ELOVL2 mRNA (PMID 39752319)
- [monoethyl phthalate co-treated with mono-(2-ethylhexyl)phthalate co-treated with monobutyl phthalate co-treated with monoisononylphthalate co-treated with the compound co-treated with mono-benzyl phthalate] affects the expression of EPHX2 mRNA (PMID 39752319)
- [monoethyl phthalate co-treated with mono-(2-ethylhexyl)phthalate co-treated with the compound co-treated with monoisononylphthalate co-treated with mono-benzyl phthalate] results in decreased expression of ESR1 mRNA (PMID 31884101)
- [monoethyl phthalate co-treated with mono-(2-ethylhexyl)phthalate co-treated with the compound co-treated with monoisononylphthalate co-treated with mono-benzyl phthalate] results in decreased expression of ESR2 mRNA (PMID 31884101)
- [monoethyl phthalate co-treated with mono-(2-ethylhexyl)phthalate co-treated with monobutyl phthalate co-treated with monoisononylphthalate co-treated with the compound co-treated with mono-benzyl phthalate] affects the expression of ETL4 mRNA (PMID 39752319)
- [monoethyl phthalate co-treated with mono-(2-ethylhexyl)phthalate co-treated with monobutyl phthalate co-treated with monoisononylphthalate co-treated with the compound co-treated with mono-benzyl phthalate] affects the expression of FABP3 mRNA (PMID 39752319)
- [monoethyl phthalate co-treated with mono-(2-ethylhexyl)phthalate co-treated with monobutyl phthalate co-treated with monoisononylphthalate co-treated with the compound co-treated with mono-benzyl phthalate] affects the expression of FETUB mRNA (PMID 39752319)
- [monoethyl phthalate co-treated with mono-(2-ethylhexyl)phthalate co-treated with monobutyl phthalate co-treated with monoisononylphthalate co-treated with the compound co-treated with mono-benzyl phthalate] affects the expression of FILIP1L mRNA (PMID 39752319)

Compound: mono-isobutyl phthalate (MeSH C575690)
